A KEGG ortholog group

Functional classification
  KEGG Orthology (KO) > Brite Hierarchies > Protein families: genetic information processing > Chromosome and associated proteins
  Chromosome and associated proteins > Prokaryotic type > Nucleoid associated proteins > Other nucleoid associated proteins

Name of this ortholog: DnaA initiator-associating protein
KEGG ortholog K12961
Symbol: diaA

Genes in model organisms
  Escherichia coli K-12 MG1655: diaA

Cross-references
  COG: COG0279

References
  Ishida T et al. DiaA, a novel DnaA-binding protein, ensures the timely initiation of Escherichia coli chromosome replication. J Biol Chem 279:45546-55 (2004) PMID:15326179
